IRAG2: pathway-derived functional interactions
Reactome functional interaction network. Organism: Homo sapiens.

IRAG2 is acted on by [expression control] IRF4.